Organism: Heliobacterium modesticaldum (strain ATCC 51547 / Ice1)

Sub-pathway: glycine from L-serine
Step 1 of 1: Serine hydroxymethyltransferase, gene glyA (Helmi_08590), UniProt B0TI64, EC 2.1.2.1
  (6R)-5,10-methylene-5,6,7,8-tetrahydrofolate + glycine + H2O = (6S)-5,6,7,8-tetrahydrofolate + L-serine [RHEA:15481]
  Cofactors: pyridoxal 5'-phosphate
  Location: Cytoplasm
  Evidence for the pathway: by sequence model

Pathway: glycine biosynthesis (amino-acid biosynthesis) in Heliobacterium modesticaldum (strain ATCC 51547 / Ice1).
